RAD1 (Homo sapiens): relations recorded in PhosphoSitePlus

RAD1 has its phosphorylation controlled by CSNK2A1 [PMID 20545769].